# DNA ligase 4 (gene LIG4, UniProt P49917, HMDBP00588, locus 13q33-q34); also called DNA ligase IV, Polydeoxyribonucleotide synthase [ATP] 4

Organism: Homo sapiens
Type: enzyme
EC: 6.5.1.1
Location: Nucleus
General function: Involved in DNA ligase (ATP) activity
Specific function: Efficiently joins single-strand breaks in a double-stranded polydeoxynucleotide in an ATP-dependent reaction. Involved in DNA non-homologous end joining (NHEJ) required for double-strand break repair and V(D)J recombination. The LIG4-XRCC4 complex is responsible for the NHEJ ligation step, and XRCC4 enhances the joining activity of LIG4. Binding of the LIG4-XRCC4 complex to DNA ends is dependent on the assembly of the DNA-dependent protein kinase complex DNA-PK to these DNA ends.
Domains: BRCT (PF00533), DNA_ligase_A_C (PF04679), DNA_ligase_A_M (PF01068), DNA_ligase_A_N (PF04675), DNA_ligase_IV (PF11411)

## Reactions
Adenosine triphosphate + (deoxyribonucleotide)(n) + (deoxyribonucleotide)(m) = Adenosine monophosphate + Pyrophosphate + (deoxyribonucleotide)(n + m) (experimental data)

## Associated metabolites
Adenosine monophosphate; Pyrophosphate; Adenosine triphosphate; Phosphate

## Pathways
Non-homologous end-joining (map03450)

## Gene Ontology
Biological process: viral reproduction; cell proliferation; isotype switching; central nervous system development; in utero embryonic development; response to X-ray; cell cycle; cell division; response to gamma radiation; DNA ligation involved in DNA repair; lagging strand elongation; nucleotide-excision repair, DNA gap filling; cellular response to lithium ion; chromosome organization; DNA ligation involved in DNA recombination; double-strand break repair via nonhomologous end joining; immunoglobulin V(D)J recombination; negative regulation of neuron apoptotic process; neuron apoptotic process; positive regulation of fibroblast proliferation; positive regulation of neurogenesis; pro-B cell differentiation; single strand break repair; somatic stem cell maintenance; T cell differentiation in thymus; T cell receptor V(D)J recombination
Cellular component: cytoplasm; plasma membrane; nucleoplasm; condensed chromosome; DNA ligase IV complex; DNA-dependent protein kinase-DNA ligase 4 complex; focal adhesion
Component: cell part; intracellular
Function: binding; catalytic activity; nucleoside binding; purine nucleoside binding; adenyl nucleotide binding; adenyl ribonucleotide binding; atp binding; ligase activity; nucleic acid binding; dna binding; dna ligase (atp) activity; ligase activity, forming phosphoric ester bonds; dna ligase activity
Molecular function: metal ion binding; ATP binding; DNA binding; DNA ligase (ATP) activity
Process: metabolic process; macromolecule metabolic process; cellular macromolecule metabolic process; dna metabolic process; dna replication; dna ligation; dna ligation involved in dna repair; dna recombination; dna repair

## References
PMID 15489334, PMID 18187866, PMID 15057823, PMID 7760816, PMID 8798671, PMID 9809069, PMID 9259561, PMID 10854421, PMID 12547193, PMID 17396150, PMID 11702069, PMID 10395545, PMID 11349135, PMID 11779494, PMID 12471202, PMID 16357942